cyanopeptolin 984 biosynthetic gene cluster from Microcystis sp. NIVA-CYA 172/5 (MIBiG BGC0000332)

Organism: Microcystis sp. NIVA-CYA 172/5 (NCBI taxon 59625)
Biosynthetic class: NRPS, Type I
Locus: DQ075244.1
Annotation: completeness unknown, quality questionable.

Compounds
- cyanopeptolin 984: C46H62ClN9O13, 983.4156 Da; SMILES CCC(C)[C@H]1C(=O)N[C@@H]2CC[C@@H](N(C2=O)[C@@H](C(=O)N([C@@H](C(=O)N[C@@H](C(=O)O[C@@H]([C@H](C(=O)N1)NC(=O)[C@@H](CCC(=O)N)NC(=O)C)C)CCC(=O)N)CC3=CC(=C(C=C3)O)Cl)C)CC4=CC=CC=C4)O; structure evidence: MS/MS [doi:10.1099/mic.0.2006/001123-0]; database ids npatlas:NPA002810

Genes, in cluster order
- mcnG (AAZ03548.1; 389 aa, - strand): McnG
- mcnF (AAZ03549.1; 689 aa, - strand): McnF. predicted role: transport
- mcnA (AAZ03550.1; 1098 aa, + strand): McnA. predicted role: biosynthetic; domain order Condensation_LCL - AMP-binding - PCP
- mcnB (AAZ03551.1; 1105 aa, + strand): McnB. predicted role: biosynthetic; domain order NRPS-COM_Nterm - Condensation_DCL - AMP-binding - PCP
- mcnC (AAZ03552.1; 4721 aa, + strand): McnC. predicted role: biosynthetic; domain order Condensation_LCL - AMP-binding - PCP - Condensation_LCL - AMP-binding - PCP - Condensation_LCL - AMP-binding - PCP - Condensation_LCL - AMP-binding - nMT - PCP
- mcnD (AAZ03553.1; 625 aa, + strand): McnD. predicted role: biosynthetic, additional
- mcnE (AAZ03554.1; 1418 aa, + strand): McnE. predicted role: biosynthetic; domain order Condensation_LCL - AMP-binding - PCP - Thioesterase

Assembly line
Modules named Unk have no recorded position, so they may be out of order or listed twice.
Module Unk01 on mcnA (NRPS type1): adenylation selecting glutamine [Structure-based inference [PMID 17464052]]. inactive
Module Unk02 on mcnB (NRPS type1): adenylation selecting threonine [Structure-based inference [PMID 17464052]]. inactive
Module Unk03 on mcnC (NRPS type1): adenylation selecting isoleucine [Structure-based inference [PMID 17464052]]. inactive
Module Unk04 on mcnC (NRPS type1): adenylation selecting 3-amino-6-hydroxy-2-piperidone [Structure-based inference [PMID 17464052]]. inactive
Module Unk05 on mcnC (NRPS type1): adenylation selecting phenylalanine [Structure-based inference [PMID 17464052]]. inactive
Module Unk06 on mcnC (NRPS type1): adenylation selecting 3-chlorotyrosine, tyrosine [Structure-based inference [PMID 17464052]]. inactive
Module Unk07 on mcnE (NRPS type1): adenylation selecting glutamine [Structure-based inference [PMID 17464052]]. inactive

References: PMID 17464052, doi:10.1099/mic.0.2006/001123-0